Immunomodulatory function of extracellular Hsp70
Heat Shock Proteins as Immunomodulants. Tawanda Zininga, et al. Molecules. 2018 Nov;23(11):2846. PMC6278532, F4

Immunomodulatory function of extracellular Hsp70. Hsp70 bound to peptide substrates is recognized by the scavenger Hsp70 receptor. This generates a signal that causes NF-κB to translocate into the nucleus. Once in the nucleus, NF-κB activates synthesis of pro-inflammatory cytokines and immune cell co-stimulation through MHC II. An alternative pathway for Hsp70-peptide-receptor complex internalization is through endocytosis, leading to subsequent processing of the peptide by proteasomes to generate antigenic peptides that are presented on MHC II.
